Ortholog: vascular associated death 1, chloroplastic
KEGG ortholog K27900
Symbol: VAD1

Genes in model organisms
  Arabidopsis thaliana (thale cress): VAD1
  Oryza sativa japonica (Japanese rice): 4343272
